RHEA:70407: prenylcysteine oxidase

Enzyme classification: EC 1.8.3.5, prenylcysteine oxidase
Equation: [(2E,6E,10E)-geranylgeranyl]-L-cysteine + O2 + H2O = (2E,6E,10E)-geranylgeranial + L-cysteine + H2O2
Left side:
- [(2E,6E,10E)-geranylgeranyl]-L-cysteine [S-[(2E,6E,10E)-geranylgeranyl]-L-cysteine zwitterion]: CHEBI:189554; formula C23H39NO2S, charge 0; SMILES CC(C)=CCC/C(C)=C/CC/C(C)=C/CC/C(C)=C/CSC[C@H]([NH3+])C(=O)[O-]
- O2 [dioxygen]: CHEBI:15379; formula O2, charge 0; SMILES O=O
- H2O [water]: CHEBI:15377; formula H2O, charge 0; SMILES O
Right side:
- (2E,6E,10E)-geranylgeranial: CHEBI:189549; formula C20H32O, charge 0; SMILES CC(C)=CCC/C(C)=C/CC/C(C)=C/CC/C(C)=C/C=O
- L-cysteine [L-cysteine zwitterion]: CHEBI:35235; formula C3H7NO2S, charge 0; SMILES [NH3+][C@@H](CS)C(=O)[O-]
- H2O2 [hydrogen peroxide]: CHEBI:16240; formula H2O2, charge 0; SMILES OO
Reaction SMILES (left to right): CC(C)=CCC/C(C)=C/CC/C(C)=C/CC/C(C)=C/CSC[C@H]([NH3+])C(=O)[O-].O=O.[H]O[H]>>CC(C)=CCC/C(C)=C/CC/C(C)=C/CC/C(C)=C/C=O.[NH3+][C@@H](CS)C(=O)[O-].[H]OO[H]
Status: approved, chemically balanced.
Gene Ontology function: GO:0001735 prenylcysteine oxidase activity
Cross-references: MetaCyc RXN-22920
Specific form of: an S-polyprenyl-L-cysteine + O2 + H2O = a polyprenal + L-cysteine + H2O2 (RHEA:53892)

Enzymes curated in Swiss-Prot (9 proteins, 6 organisms):
- Bos taurus (Bovine): PCYOX1, Prenylcysteine oxidase 1 (F1N2K1; physiological direction left-to-right; experimental; PMID:9287348); PCYOX1L, Prenylcysteine oxidase 1-like (Q0P5H1; physiological direction left-to-right; by similarity)
- Homo sapiens (Human): PCYOX1L, Prenylcysteine oxidase 1-like (Q8NBM8; physiological direction left-to-right; curator inference; PMID:39322016); PCYOX1, Prenylcysteine oxidase 1 (Q9UHG3; physiological direction left-to-right; experimental; PMID:10585463)
- Macaca fascicularis (Crab-eating macaque) (Cynomolgus monkey): PCYOX1, Prenylcysteine oxidase 1 (Q95KC9; physiological direction left-to-right; by similarity)
- Mus musculus (Mouse): Pcyox1l, Prenylcysteine oxidase 1-like (Q8C7K6; physiological direction left-to-right; by similarity); Pcyox1, Prenylcysteine oxidase 1 (Q9CQF9; physiological direction left-to-right; by similarity)
- Pongo abelii (Sumatran orangutan) (Pongo pygmaeus abelii): PCYOX1, Prenylcysteine oxidase 1 (Q5R748; physiological direction left-to-right; by similarity)
- Rattus norvegicus (Rat): Pcyox1, Prenylcysteine oxidase 1 (Q99ML5; physiological direction left-to-right; by similarity)

Literature: PMID:9287348, PMID:11078725, PMID:12186880
